Data on one enzyme class from the literature (BRENDA) (part 6 of 6)
Reaction: ATP + NAD+ = ADP + NADP+

Cloning:
- cDNA is amplified and functionally overexpressed in Escherichia coli; Homo sapiens [Lerner 2001]
- cloning of mknk and determination of primary structure; Micrococcus flavus [Kawai 2003]
- expressed in Escherichia coli; Escherichia coli, Listeria monocytogenes [Kawai 2001, Shi 2012b, Gelin 2012]
- expressed in Escherichia coli BL21(DE3) cells; Corynebacterium glutamicum, Entamoeba histolytica, Corynebacterium glutamicum subsp. lactofermentum, Synechocystis sp. [Lindner 2010, Jeelani 2013, Shi 2012a, Gao 2012]
- expressed in Escherichia coli DH5alpha; Staphylococcus aureus [Prasad 2017]
- expressed in Escherichia coli Rosetta-gami(DE3)pLysS cells; Homo sapiens [Ohashi 2011, Ohashi 2012]
- expression in Escherichia coli; Bacillus subtilis, Thermotoga maritima, Methanocaldococcus jannaschii [Garavaglia 2003, Oganesyan 2005, Kawai 2005]
- expression in Escherichia coli as N-terminally His-tagged fusion; Saccharomyces cerevisiae [Bieganowski 2006]
- into vector pET22b and expressed in Escherichia coli BL21(DE3)/pDIA17; Listeria monocytogenes [Poncet-Montange 2007]
- overexpressed in HEK-293 cells; Homo sapiens [Pollak 2007]
- overexpression of UTR1 via a high-copy plasmid; Saccharomyces cerevisiae [Kawai 2008a]
- overexpression of YEF1 via a high-copy plasmid; Saccharomyces cerevisiae [Kawai 2008a]
- Ppnk overexpressed; Mycobacterium tuberculosis [Kawai 2008a]

Purification:
- affinity chromatography and gel filtration; Listeria monocytogenes [Poncet-Montange 2007]
- cobalt-based IMAC resin column chromatography; Listeria monocytogenes [Gelin 2012]
- Ni-NTA agarose column chromatography, gel filtration; Entamoeba histolytica [Jeelani 2013]
- Ni-NTA column chromatography, gel filtration; Corynebacterium glutamicum, Corynebacterium glutamicum subsp. lactofermentum [Shi 2012a]
- partial; Strongylocentrotus purpuratus, Bos taurus, Solanum pimpinellifolium, Homo sapiens, Arabidopsis thaliana [Blomquist 1973, Lerner 2001, Delumeau 1998b, Williams 1985, Turner 2004]
- partially purified; Arabidopsis thaliana, Saccharomyces cerevisiae [Kawai 2008a]
- recombinant enzyme; Micrococcus flavus, Homo sapiens, Pyrococcus horikoshii, Mycobacterium tuberculosis [Kawai 2003, Lerner 2001, Sakuraba 2005, Raffaelli 2004]
- recombinant isoforms NADK1, NADK2, partial purification of calmodulin-dependent isoform; Arabidopsis thaliana [Turner 2004]
- Rv1695 protein; Mycobacterium tuberculosis [Kawai 2008a]
- single-step calmodulin-affinity chromatography; Arabidopsis thaliana [Turner 2004]
- Talon column chromatography; Homo sapiens [Ohashi 2012]
- TALON column chromatography and Mono Q column chromatography; Homo sapiens [Ohashi 2011]

Renaturation:
- recombinant enzyme; Thermotoga maritima [Oganesyan 2005]

Application:
- conserved GGDGT motif of NADKs; Listeria monocytogenes [Poncet-Montange 2007]
- key role of NADK in animal cells for the maintenance of the cellular NADPH pool. NADK overexpression and the ensuing increase of the NADPH level only moderately enhances protection against oxidant treatment; Homo sapiens [Pollak 2007]
- one of the key enzymes regulating the balance of NAD(H) and NADP(H); Cyberlindnera jadinii, Glycine max, Dictyostelium discoideum, Triticum sp., Schizosaccharomyces pombe, Candida albicans, Lactuca sativa, Oryza sativa, Salmonella enterica, Sorghum sp., Columba livia, Archaeoglobus fulgidus, Thermotoga maritima, Listeria monocytogenes, Homo sapiens, Synechococcus elongatus PCC 6301, Mycobacterium tuberculosis, Arabidopsis thaliana, Saccharomyces cerevisiae, Methanocaldococcus jannaschii, Pyrococcus horikoshii, Bacillus subtilis, Escherichia coli, Sphingomonas sp. A1, Micrococcus luteus [Kawai 2008a]
- agriculture (an excess of the Ca2+-calmodulin-dependent isoforms could by a marker of stress or lethal conditions); Avena sativa [Gallais 2000]
- analysis (enzyme-dependent assay for detection and quantification of calmodulin inhibitors); Pisum sativum [Mata 2003]
- analysis (in-gel activity staining of oxidized nicotinamide adenine dinucleotide kinase by blue native polyacrylamide gel electrophoresis. This technique allows the monitoring of the activity and expression of this kinase in various biological systems); Pseudomonas fluorescens [Mailloux 2006]
- analysis (studies of enzyme activation by calmodulin, calmodulin-like proteins, calcium-binding proteins, and calmodulin mutants); Arabidopsis thaliana [Turner 2004]
- industry preparation of a superparamagnetic NAD kinase catalyst to synthesize NADP in vitro; Escherichia coli [Liu 2020]
- synthesis (combined activation of PntAB and YfjB leads to 28% and 22% increase of aerobic isobutanol titer and yield, resulting in production of 10.8 g/l isobutanol in 24 h with a yield of 0.62 mol/mol); Escherichia coli [Shi 2012b]
- synthesis (overexpressing NAD kinase is a useful metabolic engineering strategy to improve NADPH supply and isoleucine biosynthesis); Corynebacterium glutamicum, Corynebacterium glutamicum subsp. lactofermentum [Shi 2012a]
- synthesis preparation of a superparamagnetic NAD kinase catalyst to synthesize NADP in vitro; Escherichia coli [Liu 2020]

Specific activity (µmol/min/mg):
- 0.0009966; Avena sativa [Gallais 2001]

pH Optimum:
- 7.5 8 410000 Da Ca2+-calmodulin-independent isoform and 63000 Da Ca2+-calmodulin-dependent isoform; Avena sativa [Gallais 2001]

pH Range:
- 6.8 9.2 90% of maximal activity between pH 6.8 and pH 9.2, 410000 Da Ca2+-calmodulin-independent isoform; Avena sativa [Gallais 2001]
- 7.2 8.5 90% of maximal activity between pH 7.2 and pH 8.5, 63000 Da Ca2+-calmodulin-dependent isoform; Avena sativa [Gallais 2001]

Enzyme: EC 2.7.1.23: NAD+ kinase.
Names used:
- Afnk; Archaeoglobus fulgidus [Li 2018]
- AtNADK1; Arabidopsis thaliana [Li 2018]
- AtNADK2; Arabidopsis thaliana [Li 2018]
- AtNADK3; Arabidopsis thaliana [Li 2018]
- ATP: NAD(H) 2'-phosphotransferase; Mus musculus, Rattus norvegicus [Gray 2012]
- ATP:NAD+ 2'-phosphotransferase; Arabidopsis thaliana [Waller 2010]
- BsNADK; Bacillus subtilis [Li 2018]
- C5orf33; Homo sapiens [Li 2018]
- C5orf33 protein; Homo sapiens [Ohashi 2012]
- diphosphopyridine nucleotide kinase; Arabidopsis thaliana [Turner 2004]
- diphosphppyridine kinase; Arabidopsis thaliana [Turner 2004]
- EC 2.7.1.23 (related); Listeria monocytogenes [Poncet-Montange 2007]
- GmNADK1; Glycine max [Li 2018]
- GmNADK2; Glycine max [Li 2018]
- GmNADK3; Glycine max [Li 2018]
- GmNADK4; Glycine max [Li 2018]
- GmNADK5; Glycine max [Li 2018]
- HsNADK; Homo sapiens [Paoletti 2016]
- MJ0917; Methanocaldococcus jannaschii [Kawai 2005, Kawai 2008b]
- NAD kinase; Saccharomyces cerevisiae, Mus musculus, Rattus norvegicus, Corynebacterium glutamicum, Corynebacterium glutamicum subsp. lactofermentum, Synechocystis sp., Escherichia coli, Homo sapiens, Listeria monocytogenes, Methanocaldococcus jannaschii [Bieganowski 2006, Gray 2012, Shi 2012a, Gao 2012, Shi 2012b, Ohashi 2011, Ohashi 2012, Gelin 2012, Kawai 2008b]
- NAD kinase 1; Listeria monocytogenes, Synechocystis sp. [Poncet-Montange 2007, Ishikawa 2019b]
- NAD kinase 2; Synechocystis sp. [Ishikawa 2019b]
- NAD kinase2; Arabidopsis thaliana [Takahashi 2009]
- NAD(H) kinase; Entamoeba histolytica [Jeelani 2013]
- NadF; Bacillus subtilis [Kawai 2008a]
- NADHK; Entamoeba histolytica [Jeelani 2013]
- NADK; Micrococcus flavus, Pseudomonas fluorescens, Pisum sativum, Salmonella enterica, Sphingomonas sp. A1, Homo sapiens, Mus musculus, Rattus norvegicus, Synechocystis sp., Staphylococcus aureus, Sphingomonas sp. [Mori 2005b, Mailloux 2006, Takahashi 2006, Grose 2006, Kawai 2008a, Pollak 2007, Gray 2012, Gao 2012, Ohashi 2011, Ohashi 2012, Prasad 2017, Rabani 2020, Li 2018, Hoxhaj 2019]
- NADK1; Listeria monocytogenes, Arabidopsis thaliana, Listeria monocytogenes serotype 1/2a, Synechocystis sp. [Kawai 2008a, Poncet-Montange 2007, Gelin 2012, Paoletti 2016, Ishikawa 2019a, Ishikawa 2019b]
- NADK1 (calcium-calmodulin nonbinding isoform of plant NAD+ kinase); Arabidopsis thaliana [Turner 2004]
- NADK1 (isoform); Arabidopsis thaliana [Waller 2010]
- NADK2; Arabidopsis thaliana, Synechocystis sp., Homo sapiens [Kawai 2008a, Takahashi 2009, Ishikawa 2019a, Li 2018, Ishikawa 2019b]
- NADK2 (calcium- and calmodulin-binding isoform of plant NAD+ kinase); Arabidopsis thaliana [Turner 2004]
- NADK2 (isoform); Arabidopsis thaliana [Kawai 2008a, Waller 2010]
- NADK3; Arabidopsis thaliana [Kawai 2008a]
- NADP phosphatase/NAD kinase; Methanocaldococcus jannaschii [Kawai 2005]
- native plant calcium- and calmodulin-dependent NAD+-kinase; Arabidopsis thaliana [Turner 2004]
- OsNADK1; Oryza sativa Japonica Group [Wang 2020]
- PH1074; Pyrococcus horikoshii [Li 2018]
- poly(P)/ATP-NAD kinase; Mycobacterium tuberculosis [Kawai 2008a]
- poly(P)/ATPdependent NAD kinase; Corynebacterium glutamicum, Corynebacterium glutamicum subsp. lactofermentum [Shi 2012a]
- polyP/ATP-dependent NAD kinase; Corynebacterium glutamicum [Lindner 2010]
- Pos5; Saccharomyces cerevisiae [Kawai 2008a]
- Ppnk; Mycobacterium tuberculosis, Corynebacterium glutamicum, Corynebacterium glutamicum subsp. lactofermentum [Kawai 2008a, Lindner 2010, Shi 2012a]
- PPNK_THEMA; Thermotoga maritima [Oganesyan 2005]
- sll1415; Synechocystis sp. [Gao 2012, Ishikawa 2019b]
- SlNADK1; Solanum lycopersicum [Li 2018]
- SlNADK2; Solanum lycopersicum [Li 2018]
- slr0040; Synechocystis sp. [Gao 2012]
- slr0400; Synechocystis sp. [Ishikawa 2019a, Ishikawa 2019b]
- slr1415; Synechocystis sp. [Ishikawa 2019a]
- SpNADK1; Strongylocentrotus purpuratus [Li 2018]
- SpNADK2; Strongylocentrotus purpuratus [Li 2018]
- styNadK; Salmonella enterica [Kawai 2008a]
- Utr; Saccharomyces cerevisiae [Bieganowski 2006]
- Utr1; Saccharomyces cerevisiae [Kawai 2008a]
- Utr1p; Saccharomyces cerevisiae [Kawai 2008a]
- YEF1 (low specific activity cytosolic NAD kinase); Saccharomyces cerevisiae [Bieganowski 2006]
- Yef1p; Saccharomyces cerevisiae [Shi 2005, Kawai 2008a]
- YfjB; Escherichia coli [Mori 2005b, Kawai 2008a, Shi 2012b, Li 2018, Liu 2020]
- YjbN; Bacillus subtilis [Kawai 2008a, Li 2018]
- YtdI; Bacillus subtilis [Kawai 2008a]

References:
[Blomquist 1973] Blomquist, C.H. Partial purification and characterization of nicotinamide adenine dinucleotide kinase from sea urchin eggs (1973), J. Biol. Chem., 248, 7044-7048.
[Garavaglia 2003] Garavaglia, S.; Galizzi, A.; Rizzi, M. Allosteric regulation of Bacillus subtilis NAD kinase by quinolinic acid (2003), J. Bacteriol., 185, 4844-4850.
[Kawai 2001] Kawai, S.; Mori, S.; Mukai, T.; Hashimoto, W.; Murata, K. Molecular characterization of Escherichia coli NAD kinase (2001), Eur. J. Biochem., 268, 4359-4365.
[Kawai 2003] Kawai, S.; Mori, S.; Murata, K. Primary structure of inorganic polyphosphate/ATP-NAD kinase from Micrococcus flavus, and occurrence of substrate inorganic polyphosphate for the enzyme (2003), Biosci. Biotechnol. Biochem., 67, 1751-1760.
[Lerner 2001] Lerner, F.; Niere, M.; Ludwig, A.; Ziegler, M. Structural and functional characterization of human NAD kinase (2001), Biochem. Biophys. Res. Commun., 288, 69-74.
[Gallais 2000] Gallais, S.; De Crescenzo, M.A.P.; Laval-Martin, D.L. Changes in soluble and membrane-bound isoforms of calcium-calmodulin-dependent and -independent NAD+ kinase, during the culture of after-ripened and dormant seeds of Avena sativa (2000), Aust. J. Plant Physiol., 27, 649-658.
[Delumeau 1998b] Delumeau, O.; Montrichard, F.; Laval-Martin, D.L. NAD+ kinase activity, calmodulin levels during the growth of isolated cells from Lycopersicon pimpinellifolium and kinetic constants of the calmodulin-dependent NAD+ kinase (1998), Plant Sci., 138, 43-52.
[Williams 1985] Williams, M.B.; Jones, H.P. Calmodulin-dependent NAD kinase of human neutrophils (1985), Arch. Biochem. Biophys., 237, 80-87.
[Gallais 2001] Gallais, S.; de Crescenzo, M.A.; Laval-Martin, D.L. Characterization of soluble calcium calmodulin-dependent and -independent NAD+ kinases from Avena sativa seeds (2001), Aust. J. Plant Physiol., 28, 363-371.
[Turner 2004] Turner, W.L.; Waller, J.C.; Vanderbeld, B.; Snedden, W.A. Cloning and characterization of two NAD kinases from Arabidopsis. identification of a calmodulin binding isoform (2004), Plant Physiol., 135, 1243-1255.
[Sakuraba 2005] Sakuraba, H.; Kawakami, R.; Ohshima, T. First archaeal inorganic polyphosphate/ATP-dependent NAD kinase, from hyperthermophilic archaeon Pyrococcus horikoshii: cloning, expression, and characterization (2005), Appl. Environ. Microbiol., 71, 4352-4358.
[Raffaelli 2004] Raffaelli, N.; Finaurini, L.; Mazzola, F.; Pucci, L.; Sorci, L.; Amici, A.; Magni, G. Characterization of Mycobacterium tuberculosis NAD kinase: functional analysis of the full-length enzyme by site-directed mutagenesis (2004), Biochemistry, 43, 7610-7617.
[Shi 2005] Shi, F.; Kawai, S.; Mori, S.; Kono, E.; Murata, K. Identification of ATP-NADH kinase isozymes and their contribution to supply of NADP(H) in Saccharomyces cerevisiae (2005), FEBS J., 272, 3337-3349.
[Mata 2003] Mata, R.; Gamboa, A.; Macias, M.; Santillan, S.; Ulloa, M.; Gonzalez Mdel, C. Effect of selected phytotoxins from Guanomyces polythrix on the calmodulin-dependent activity of the enzymes cAMP phosphodiesterase and NAD-kinase (2003), J. Agric. Food Chem., 51, 4559-4562.
[Mori 2005b] Mori, S.; Kawai, S.; Shi, F.; Mikami, B.; Murata, K. Molecular conversion of NAD Kinase to NADH kinase through single amino acid residue substitution (2005), J. Biol. Chem., 280, 24104-24112.
[Bieganowski 2006] Bieganowski, P.; Seidle, H.F.; Wojcik, M.; Brenner, C. Synthetic lethal and biochemical analyses of NAD and NADH kinases in Saccharomyces cerevisiae establish separation of cellular functions (2006), J. Biol. Chem., 281, 22439-22445.
[Oganesyan 2005] Oganesyan, V.; Huang, C.; Adams, P.D.; Jancarik, J.; Yokota, H.A.; Kim, R.; Kim, S.H. Structure of a NAD kinase from Thermotoga maritima at 2.3 A resolution (2005), Acta Crystallogr. Sect. F, 61, 640-646.
[Mailloux 2006] Mailloux, R.J.; Singh, R.; Appanna, V.D. In-gel activity staining of oxidized nicotinamide adenine dinucleotide kinase by blue native polyacrylamide gel electrophoresis (2006), Anal. Biochem., 359, 210-215.
[Kawai 2005] Kawai, S.; Fukuda, C.; Mukai, T.; Murata, K. MJ0917 in archaeon Methanococcus jannaschii is a novel NADP phosphatase/NAD kinase (2005), J. Biol. Chem., 280, 39200-39207.
[Takahashi 2006] Takahashi, H.; Watanabe, A.; Tanaka, A.; Hashida, S.N.; Kawai-Yamada, M.; Sonoike, K.; Uchimiya, H. Chloroplast NAD kinase is essential for energy transduction through the xanthophyll cycle in photosynthesis (2006), Plant Cell Physiol., 47, 1678-1682.
[Grose 2006] Grose, J.H.; Joss, L.; Velick, S.F.; Roth, J.R. Evidence that feedback inhibition of NAD kinase controls responses to oxidative stress (2006), Proc. Natl. Acad. Sci. USA, 103, 7601-7606.
[Kawai 2008a] Kawai, S.; Murata, K. Structure and function of NAD kinase and NADP phosphatase: key enzymes that regulate the intracellular balance of NAD(H) and NADP(H) (2008), Biosci. Biotechnol. Biochem., 72, 919-930.
[Pollak 2007] Pollak, N.; Niere, M.; Ziegler, M. NAD kinase levels control the NADPH concentration in human cells (2007), J. Biol. Chem., 282, 33562-33571.
[Poncet-Montange 2007] Poncet-Montange, G.; Assairi, L.; Arold, S.; Pochet, S.; Labesse, G. NAD kinases use substrate-assisted catalysis for specific recognition of NAD (2007), J. Biol. Chem., 282, 33925-33934.
[Takahashi 2009] Takahashi, H.; Takahara, K.; Hashida, S.N.; Hirabayashi, T.; Fujimori, T.; Kawai-Yamada, M.; Yamaya, T.; Yanagisawa, S.; Uchimiya, H. Pleiotropic modulation of carbon and nitrogen metabolism in Arabidopsis plants overexpressing the NAD kinase2 gene (2009), Plant Physiol., 151, 100-113.
[Waller 2010] Waller, J.C.; Dhanoa, P.K.; Schumann, U.; Mullen, R.T.; Snedden, W.A. Subcellular and tissue localization of NAD kinases from Arabidopsis: compartmentalization of de novo NADP biosynthesis (2010), Planta, 231, 305-317.
[Gray 2012] Gray, J.P.; Alavian, K.N.; Jonas, E.A.; Heart, E.A. NAD kinase regulates the size of the NADPH pool and insulin secretion in pancreatic beta-cells (2012), Am. J. Physiol. Endocrinol. Metab., 303, E191-E199.
[Lindner 2010] Lindner, S.N.; Niederholtmeyer, H.; Schmitz, K.; Schoberth, S.M.; Wendisch, V.F. Polyphosphate/ATP-dependent NAD kinase of Corynebacterium glutamicum: biochemical properties and impact of ppnK overexpression on lysine production (2010), Appl. Microbiol. Biotechnol., 87, 583-593.
[Jeelani 2013] Jeelani, G.; Husain, A.; Sato, D.; Soga, T.; Suematsu, M.; Nozaki, T. Biochemical and functional characterization of novel NADH kinase in the enteric protozoan parasite Entamoeba histolytica (2013), Biochimie, 95, 309-319.
[Shi 2012a] Shi, F.; Huan, X.; Wang, X.; Ning, J. Overexpression of NAD kinases improves the L-isoleucine biosynthesis in Corynebacterium glutamicum ssp. lactofermentum (2012), Enzyme Microb. Technol., 51, 73-80.
[Gao 2012] Gao, H.; Xu, X. The cyanobacterial NAD kinase gene sll1415 is required for photoheterotrophic growth and cellular redox homeostasis in Synechocystis sp. strain PCC 6803 (2012), J. Bacteriol., 194, 218-224.
[Shi 2012b] Shi, A.; Zhu, X.; Lu, J.; Zhang, X.; Ma, Y. Activating transhydrogenase and NAD kinase in combination for improving isobutanol production (2012), Metab. Eng., 16C, 1-10.
[Ohashi 2011] Ohashi, K.; Kawai, S.; Koshimizu, M.; Murata, K. NADPH regulates human NAD kinase, a NADP+-biosynthetic enzyme (2011), Mol. Cell. Biochem., 355, 57-64.
[Ohashi 2012] Ohashi, K.; Kawai, S.; Murata, K. Identification and characterization of a human mitochondrial NAD kinase (2012), Nat. Commun., 3, 1248.
[Gelin 2012] Gelin, M.; Poncet-Montange, G.; Assairi, L.; Morellato, L.; Huteau, V.; Dugue, L.; Dussurget, O.; Pochet, S.; Labesse, G. Screening and in situ synthesis using crystals of a NAD kinase lead to a potent antistaphylococcal compound (2012), Structure, 20, 1107-1117.
[Kawai 2008b] Kawai, S.; Murata, K. Structure and function of NAD kinase and NADP phosphatase key enzymes that regulate the intracellular balance of NAD(H) and NADP(H) (2008), Biosci. Biotechnol. Biochem., 72, 919-930 .
[Prasad 2017] Prasad, U.V.; Vasu, D.; Gowtham, R.R.; Pradeep, C.K.; Swarupa, V.; Yeswanth, S.; Choudhary, A.; Sarma, P.V.G.K. Cloning, expression and characterization of NAD kinase from Staphylococcus aureus involved in the formation of NADP(H) a key molecule in the maintaining of redox status and biofilm formation (2017), Adv. Biomed. Res., 6, 97 .
[Wang 2020] Wang, X.; Li, B.B.; Ma, T.T.; Sun, L.Y.; Tai, L.; Hu, C.H.; Liu, W.T.; Li, W.Q.; Chen, K.M. The NAD kinase OsNADK1 affects the intracellular redox balance and enhances the tolerance of rice to drought (2020), BMC Plant Biol., 20, 11 .
[Paoletti 2016] Paoletti, J.; Assairi, L.; Gelin, M.; Huteau, V.; Nahori, M.A.; Dussurget, O.; Labesse, G.; Pochet, S. 8-Thioalkyl-adenosine derivatives inhibit Listeria monocytogenes NAD kinase through a novel binding mode (2016), Eur. J. Med. Chem., 124, 1041-1056 .
[Rabani 2020] Rabani, R.; Cossette, C.; Graham, F.; Powell, W.S. Protein kinase C activates NAD kinase in human neutrophils (2020), Free Radic. Biol. Med., 161, 50-59 .
[Ishikawa 2019a] Ishikawa, Y.; Kawai-Yamada, M. Physiological significance of NAD kinases in cyanobacteria (2019), Front. Plant Sci., 10, 847 .
[Li 2018] Li, B.; Wang, X.; Tai, L.; Ma, T.; Shalmani, A.; Liu, W.; Li, W.; Chen, K. NAD kinases Metabolic targets controlling redox co-enzymes and reducing power partitioning in plant stress and development (2018), Front. Plant Sci., 9, 379 .
[Liu 2020] Liu, C.; Yang, Y.; Gao, H.; Bai, X.; Li, Z. Preparation and enzymatic activity of Fe3O4-IDA-Ni/NAD kinase magnetic catalyst (2020), Korean J. Chem. Engin., 37, 475-481 .
[Ishikawa 2019b] Ishikawa, Y.; Miyagi, A.; Ishikawa, T.; Nagano, M.; Yamaguchi, M.; Hihara, Y.; Kaneko, Y.; Kawai-Yamada, M. One of the NAD kinases, sll1415, is required for the glucose metabolism of Synechocystis sp. PCC 6803 (2019), Plant J., 98, 654-666 .
[Hoxhaj 2019] Hoxhaj, G.; Ben-Sahra, I.; Lockwood, S.E.; Timson, R.C.; Byles, V.; Henning, G.T.; Gao, P.; Selfors, L.M.; Asara, J.M.; Manning, B.D. Direct stimulation of NADP+ synthesis through Akt-mediated phosphorylation of NAD kinase (2019), Science, 363, 1088-1092 .